Tetrahydrofolate interconversion in Caldanaerobacter subterraneus subsp. tengcongensis (strain DSM 15242 / JCM 11007 / NBRC 100824 / MB4) (Thermoanaerobacter tengcongensis)

Class: One-carbon metabolism

Member: Formate--tetrahydrofolate ligase, gene fhs (TTE2391), UniProt Q8R7L3, EC 6.3.4.3
  (6S)-5,6,7,8-tetrahydrofolate + formate + ATP = (6R)-10-formyltetrahydrofolate + ADP + phosphate [RHEA:20221]
  Evidence for the pathway: by sequence model
Member: Bifunctional protein FolD, gene folD (TTE1293), UniProt Q8RAD0, EC 1.5.1.5, 3.5.4.9
  (6R)-5,10-methylene-5,6,7,8-tetrahydrofolate + NADP(+) = (6R)-5,10-methenyltetrahydrofolate + NADPH [RHEA:22812]
  (6R)-5,10-methenyltetrahydrofolate + H2O = (6R)-10-formyltetrahydrofolate + H(+) [RHEA:23700]
  Function: Catalyzes the oxidation of 5,10-methylenetetrahydrofolate to 5,10-methenyltetrahydrofolate and then the hydrolysis of 5,10-methenyltetrahydrofolate to 10-formyltetrahydrofolate.
  Evidence for the pathway: by sequence model
Member: Serine hydroxymethyltransferase, gene glyA (TTE2130), UniProt Q8R887, EC 2.1.2.1
  (6R)-5,10-methylene-5,6,7,8-tetrahydrofolate + glycine + H2O = (6S)-5,6,7,8-tetrahydrofolate + L-serine [RHEA:15481]
  Cofactors: pyridoxal 5'-phosphate
  Location: Cytoplasm
  Evidence for the pathway: by sequence model
